azaspirane
Homo sapiens, Comparative Toxicogenomics Database, MeSH C099015

Azaspirane results in decreased expression of protein:
- MCL1 (PMID 15705788)

Azaspirane results in increased cleavage of protein:
- PARP1 (PMID 15705788)

Interactions in context:
- azaspirane results in increased cleavage of and results in increased activity of CASP3 protein (PMID 15705788)
- azaspirane results in increased cleavage of and results in increased activity of CASP8 protein (PMID 15705788)
- azaspirane inhibits the reaction [IL6 protein results in increased phosphorylation of JAK2 protein] (PMID 15705788)
- azaspirane inhibits the reaction [IL6 protein results in increased phosphorylation of STAT3 protein] (PMID 15705788)
- azaspirane inhibits the reaction [TNF protein results in increased phosphorylation of NFKBIA protein] (PMID 15705788)
- azaspirane inhibits the reaction [TNF protein results in increased phosphorylation of RELA protein] (PMID 15705788)

Effects on cell and tissue processes:
- azaspirane results in increased apoptotic DNA fragmentation, in Blood, Cell Line, Tumor (PMID 15705788)
- azaspirane results in increased apoptotic DNA fragmentation, in Cells (PMID 15705788)
- Arsenic Trioxide promotes the reaction [azaspirane results in increased apoptotic process], in Blood, Cell Line, Tumor (PMID 15705788)
- Arsenic Trioxide promotes the reaction [azaspirane results in increased apoptotic process], in Cells (PMID 15705788)
- azaspirane results in increased apoptotic process, in Blood, Cell Line, Tumor (PMID 15705788)
- azaspirane results in increased apoptotic process, in Cells (PMID 15705788)
- Dexamethasone promotes the reaction [azaspirane results in increased apoptotic process], in Blood, Cell Line, Tumor (PMID 15705788)
- Dexamethasone promotes the reaction [azaspirane results in increased apoptotic process], in Cells (PMID 15705788)
- Doxorubicin promotes the reaction [azaspirane results in increased apoptotic process], in Blood, Cell Line, Tumor (PMID 15705788)
- Doxorubicin promotes the reaction [azaspirane results in increased apoptotic process], in Cells (PMID 15705788)
- Melphalan promotes the reaction [azaspirane results in increased apoptotic process], in Blood, Cell Line, Tumor (PMID 15705788)
- Melphalan promotes the reaction [azaspirane results in increased apoptotic process], in Cells (PMID 15705788)
- azaspirane results in decreased cell differentiation, in Umbilical Veins, Endothelial Cells (PMID 15705788)
- azaspirane results in decreased cell population proliferation, in Cells (PMID 15705788)
- azaspirane results in increased cell population proliferation, in Blood, Cell Line, Tumor (PMID 15705788)
